Pathway figure: Outline of the proanthocyanidin synthesis pathway (adapted from ])
Paper: Proanthocyanidin synthesis in Theobroma cacao: genes encoding anthocyanidin synthase, anthocyanidin reductase, and leucoanthocyanidin reductase. Yi Liu, et al. BMC Plant Biol. 2013;13:202-202. PMC4233638, F1

Caption: Outline of the proanthocyanidin synthesis pathway (adapted from [[]]). Enzymes are represented in uppercase letters. DFR, dihydroflavonol 4-reductase, EC 1.1.1.219; ANS, anthocyanidin synthase, EC 1.14.11.19; ANR, anthocyanidin reductase, EC 1.3.1.77; LAR, leucoanthocyanidin reductase, EC 1.17.1.3; OMT, O-methyltransferases, E.C.2.1.1.-; UFGT, UDP-glucose: anthocyanidin/flavonol 3-O-glucosyltransferase, EC 2.4.1.115; RT, rhamnosyltransferase, EC 2.4.1.159.
